cis-4-Hydroxy-D-proline (cpd02175) in ModelSEED biochemistry

formula C5H9NO3, charge 0, mass 130.0; SMILES O=C([O-])[C@H]1C[C@@H](O)C[NH2+]1; InChIKey PMMYEEVYMWASQN-QWWZWVQMSA-N

Synonyms: (2R,4R)-4-hydroxypyrrolidinium-2-carboxylate; (4R)-4-hydroxy-D-proline; allo-4-hydroxy-D-proline

KEGG C03440; MetaCyc CIS-4-HYDROXY-D-PROLINE; ChEBI 57690

Formed in:
- trans-4-Hydroxy-L-proline <=> cis-4-Hydroxy-D-proline (rxn02360, EC 5.1.1.8)
Consumed in:
- O2 + cis-4-Hydroxy-D-proline => H2O2 + H+ + 1-Pyrroline-4-hydroxy-2-carboxylate (rxn02946, EC 1.4.3.3)
- 2 cis-4-Hydroxy-D-proline + Acceptor <=> 4 H+ + 2 1-Pyrroline-4-hydroxy-2-carboxylate + Donor-H2 (rxn24555, EC 1.5.1.-)
- O2 + cis-4-Hydroxy-D-proline + Donor-H2 <=> 2 H2O + H+ + 1-Pyrroline-4-hydroxy-2-carboxylate + Acceptor (rxn40950)
- cis-4-Hydroxy-D-proline + Sulfur-Acceptors <=> 3 H+ + 1-Pyrroline-4-hydroxy-2-carboxylate + Donor-H2 (rxn50521)